A compound

Properties:
Formula: C6H9N5O2
Exact mass: 183.0756
Mol weight: 183.168

Name of this compound: 2,6-Diamino-4-hydroxy-5-(N-methyl)formamidopyrimidine
KEGG compound C04744

Cross-references:
PubChem: 7315
ChEBI: 28643
NIKKAJI: J490.601B
